Regulon: CueR regulon
Species: Edwardsiella tarda EIB202
Database: RegPrecise 3
Biological process: Copper resistance
Effector: Copper ion, (Cu+)
Regulator family: MerR
Regulator locus tag: ETAE_1040
Regulog: CueR - Enterobacteriales
Regulator type: Transcription factor
Regulation mode: activator (repressor)
Size: 2 genes in 2 operons
Method: comparative genomics reconstruction; positions are relative to the first gene's start codon

Regulated operons:
- copA. Site: ACCTTAACCTTGCGGGAAGGT at -115 (score 6.1). Genes: copA (ETAE_1039): Copper-translocating P-type ATPase (EC 3.6.3.4).
- cueR. Site: ACCTTCCCGCAAGGTTAAGGT at -33 (score 5.7). Genes: cueR (ETAE_1040): Copper-responsive transcriptional regulator, MerR family.
